SynGO synapse annotation of Calm3
Organism: Rattus norvegicus
Type: Gene Ontology causal activity model
Rationale: Immunogold labelling identified Calmodulin in both the pre and postsynaptic compartment. In addition, a further quantitative analysis of immunogold identified a selective accumulation of Calmodulin immunoreactivity underneath the morphologically defined postsynaptic density. As the CALM 1-3 genes are expressed in the hippocampus, these pools of synaptic calmodulin could derive from any or all of the CALM genes.. Experimental description: M&M: "Young Sprague-Dawley rats (postnatal day 5 or 6) were purchased from Charles River Laboratories" antibody: "CaM was labeled with an anti-CaM antibody (Epitomics, CA, USA) and an anti-rabbit antibody coupled to 10-nm gold particles (Electron Microscopy Sciences, PA, USA)." Immunogen Synthetic peptide. This information is proprietary to Abcam and/or its suppliers. However the protein will recognize all calmodulin encoded by 3 non allelic genes that generate identical polypeptides.
Gene products: Calm3

Annotated activities:
1. activity of Calm3 [author statement without traceable support, cell-based assay, electron microscopy, immunodetection assay: PMID 22848456]
   occurs in: postsynaptic cytosol (part of Schaffer collateral - CA1 synapse) [PMID 22848456]